RHEA:31531: L-arginine + 2-oxoglutarate + O2 = 5-hydroxy-L-arginine + succinate + CO2

Left side:
- L-arginine [L-argininium(1+)]: CHEBI:32682; formula C6H15N4O2, charge 1; SMILES NC(=[NH2+])NCCC[C@H]([NH3+])C(=O)[O-]
- 2-oxoglutarate [2-oxoglutarate(2−)]: CHEBI:16810; formula C5H4O5, charge -2; SMILES O=C([O-])CCC(=O)C(=O)[O-]
- O2 [dioxygen]: CHEBI:15379; formula O2, charge 0; SMILES O=O
Right side:
- 5-hydroxy-L-arginine [5-hydroxy-L-arginine(1+)]: CHEBI:231271; formula C6H15N4O3, charge 1; SMILES NC(=[NH2+])NC(O)CC[C@H]([NH3+])C(=O)[O-]
- succinate [succinate(2−)]: CHEBI:30031; formula C4H4O4, charge -2; SMILES O=C([O-])CCC(=O)[O-]
- CO2 [carbon dioxide]: CHEBI:16526; formula CO2, charge 0; SMILES O=C=O
Reaction SMILES (left to right): NC(=[NH2+])NCCC[C@H]([NH3+])C(=O)[O-].O=C([O-])CCC(=O)C(=O)[O-].O=O>>NC(=[NH2+])NC(O)CC[C@H]([NH3+])C(=O)[O-].O=C([O-])CCC(=O)[O-].O=C=O
Status: approved, chemically balanced.
Cross-references: MetaCyc RXN-14542; KEGG R10081
Comment: RHEA:31531 part of RHEA:31535

Enzymes curated in Swiss-Prot (1 proteins, 1 organisms):
- Arabidopsis thaliana (Mouse-ear cress): 2ODDC23.2, Homoarginine-6-hydroxylase 2-ODD-C23.2 (Q8H113; experimental; PMID:38619227)

Literature: PMID:1445325, PMID:1445291, PMID:38619227, PMID:1770346
